# METAP2
Organism: Homo sapiens
Identifier: P50579
Protein name: Methionine aminopeptidase 2

Regulation collected from pathway and interaction resources:
1. E2F4 (Transcription factor E2F4) activates METAP2 [ACSN, SPIKE; PMID 15782160, 18319725]
2. EIF2AK2 (Interferon-induced, double-stranded RNA-activated protein kinase) acts on METAP2 [HPRD, PhosphoPoint; PMID 11123929]
3. MAPK1 (Mitogen-activated protein kinase 1) acts on METAP2 [HPRD, PhosphoPoint; PMID 15544353]
4. MAPK3 (Mitogen-activated protein kinase 3) acts on METAP2 [HPRD, PhosphoPoint; PMID 15544353]
5. PLAGL2 (Zinc finger protein PLAGL2) induces transcription of METAP2 [TRRUST, DoRothEA confidence D; PMID 17462995]

Intercellular roles and location: intracellular, receptor